Pathway figure: Countermeasures to Coronavirus Disease 2019: Are Immunomodulators Rational Treatment Options—A Critical Review of the Evidence
Paper: Countermeasures to Coronavirus Disease 2019: Are Immunomodulators Rational Treatment Options—A Critical Review of the Evidence. Daniel B Chastain, et al. Open Forum Infect Dis. 2020 Jul;7(7):ofaa219. PMC7313774, Figure 1

Caption: Figure compares healthy alveolus (left) to injured alveolus (right) from severe acute respiratory syndrome coronavirus 2 (SARS-CoV-2)-induced proinflammatory host response and proposed targets of immunomodulatory therapy in coronavirus disease 2019 (COVID-19)-related acute lung injury/acute respiratory distress syndrome. Vascular endothelial growth factor inhibitor (VEGF) inhibitors (green text box) bind to and neutralize VEGF to inhibit pulmonary edema caused by VEGF overexpression. Interleukin-6 receptor (IL-6R) inhibitors (purple text box) inhibit both membrane-bound IL-6R and soluble IL-6R leading to inhibition of IL-6R activation and hyper-IL-6 formation, whereas siltuximab also binds directly to IL-6. Janus kinase (JAK) inhibitors (red text box) inhibit the activity JAK enzymes thereby interfering with the JAK/signal transducer and activator of transcription pathway responsible for inflammatory cytokine signaling. CD24Fc (pink text box) interacts with danger-associated molecular patterns (DAMPs) and sialic acid-binding Ig-like lectins (Siglecs) to inhibit nuclear factor-kappa B activation and release of inflammatory cytokines. Anti-CD147 antibodies (yellow text box) inhibit CD147, which may lead to decreased SARS-CoV-2 replication. Tumor necrosis factor (TNF)-α inhibitors (black text box) bind to TNF-α to prevent binding to TNF-α receptor (TNFR) sites and subsequent release of inflammatory cytokines. Interleukin-1R antagonists (blue text box) block activity of IL-1β by competitively inhibiting binding to IL-1R. RBC, red blood cell; TLR, Toll-like receptor. Created with BioRender.com.
